Cardiac glycosides inhibit TNFA/NFKB signaling by blocking recruitment of TRADD to the TNFR
Cardiac glycosides inhibit TNF-α/NF-κB signaling by blocking recruitment of TNF receptor-associated death domain to the TNF receptor. Qingfeng Yang, et al. Proc Natl Acad Sci U S A. 2005 Jul 5;102(27):9631-9636. PMC1160519, Fig. 6

Cardiac glycosides inhibit TNF-α/NF-κB signaling by blocking recruitment of TRADD to the TNFR. The binding of TNF-α to TNFR1 initiates the TNF signal transduction pathway. TNFR1 recruits TRADD to form a complex with TNFR1. A series of additional adapter molecules then assemble sequentially on this platform, including TRAF2, RIP, and Fas-associated death domain (FADD), where they initiate downstream events leading to NF-κ B activation, JNK activation, and inflammation or apoptosis. Cardiac glycosides inhibit the TNF-α signaling pathway by blocking recruitment of TRADD to the TNFR.

Text mining of the figure suggests these Homo sapiens genes: TNF, TRADD, FADD, TRAF2
